Pathway figure: Molecular mechanisms by which CCN2 regulates the activity of TRPV4 channels under mechanical stimulation in fibrochondrocytes
Paper: Mechanical stimulation promotes fibrochondrocyte proliferation by activating the TRPV4 signaling pathway during tendon–bone insertion healing: CCN2 plays an important regulatory role. Xuting Bian, et al. Burns Trauma. 2024;12(NA). PMC11491146, F7
Automatic matches of the figure's words to Homo sapiens gene names (unchecked): CCN2, TRPV4, SOX9

Caption: Molecular mechanisms by which CCN2 regulates the activity of TRPV4 channels under mechanical stimulation in fibrochondrocytes. Mechanical stimulation promotes TRPV4 protein expression and channel activation in fibrochondrocytes, and the presence of CCN2 can maintain the TRPV4 channel activation state and promote fibrochondrocyte proliferation through the downstream PI3K/AKT signaling pathway. CCN2 cellular communication network factor 2, TRPV4 transient receptor potential cation channel subfamily V member 4, PI3K phosphoinositide 3-kinase, AKT protein kinase B, Sox9 SRY-box transcription factor 9
